# General transcriptional corepressor TUP1 (TUP1, YCR084C, UniProt P16649); also called Flocculation suppressor protein, Glucose repression regulatory protein TUP1, Repressor AER2

Organism: Saccharomyces cerevisiae S288C
General function: transcription, DNA-templated
Specific function: Acts as component of the CYC8-TUP1 corepressor complex which is involved in the repression of many genes in a wide variety of physiological processes including heme-regulated and catabolite repressed genes. May also be involved in the derepression of at least some target genes. The complex is recruited to target genes by interaction with DNA-bound transcriptional repressors, like MATALPHA2, MIG1, RFX1 and SKO1. The complex recruits histone deacetylases to produce a repressive chromatin structure, interacts with hypoacetylated N-terminal tails of histones H3 and H4 that have been programmed for repression by the action of histone deacetylases and interferes directly with the transcriptional machinery by associating with the RNA polymerase II mediator complex.

## Pathways
Stress-activated signalling pathways: high osmolarity test 1 (PW002773)

## Gene Ontology
Function: regulation of response to DNA damage stimulus; Elongator holoenzyme complex; histone acetyltransferase complex; transcription elongation factor complex; nucleus; mediator complex binding; histone binding; phosphatidylinositol-3,5-bisphosphate binding; negative regulation of transcription from RNA polymerase II promoter during mitosis; histone exchange; negative regulation of mating-type specific transcription from RNA polymerase II promoter; negative regulation of transcription from RNA polymerase II promoter by glucose; negative regulation of transcription from RNA polymerase II promoter; regulation of invasive growth in response to glucose limitation; transcription, DNA-templated; transcriptional repressor complex; histone deacetylase binding; transcriptional repressor activity, RNA polymerase II transcription factor binding; negative regulation of dipeptide transport by negative regulation of transcription from RNA polymerase II promoter; nucleosome positioning; regulation of fatty acid biosynthetic process by regulation of transcription from RNA polymerase II promoter